Caption: The role of the mitochondria in the generation of purines and thymidylate for DNA synthesis. Reactions 1, 3, 4, and 5 occur in both the mitochondria and the cytoplasm, with reaction 2 limited only to the mitochondria. Reaction 1 and 2 are catalyzed by SHMT2 and the glycine cleavage system, respectively. In the cytoplasm, reactions 3, 4, and 5 are carried out by the trifunctional enzyme (MTHFD1); in the mitochondria, 2 enzymes are required (MTHFD2 catalyzes reactions 3 and 4 and MTHFD1L catalyzes reaction 5). The enzyme 10-formyl tetrahydrofolate dehydrogenase (not shown) has been reported to be absent in most cancer cells (). Serine hydroxymethytransferase (1); glycine oxidase complex (2); 5–10 methylene tetrahydrofolate dehydrogenase (3); methenyltetrahydrofolate cyclohydrolase (4); and formyltetrahydrofolate synthetase (5).
Paper: Overexpression of the Mitochondrial Folate and Glycine–Serine Pathway: A New Determinant of Methotrexate Selectivity in Tumors. Alexei Vazquez, et al. Cancer Res. ;73(2):478-482. PMC4083755, F1
Pathway figure: The role of the mitochondria in the generation of purines and thymidylate for DNA synthesis
